Adenovirus E1 Proteins
Homo sapiens, Comparative Toxicogenomics Database, MeSH D017498

Interactions in context:
- Ivermectin inhibits the reaction [KPNA4 protein binds to Adenovirus E1 Proteins] (PMID 32641484)
- KPNA4 protein binds to Adenovirus E1 Proteins (PMID 32641484)
